RHEA:62352: notoamide E + NADPH + O2 + H(+) = notoamide D + NADP(+) + H2O

Left side:
- notoamide E: CHEBI:145684; formula C26H31N3O3, charge 0; SMILES C=CC(C)(C)c1[nH]c2c3c(ccc2c1C[C@@H]1NC(=O)[C@@H]2CCCN2C1=O)OC(C)(C)C=C3
- NADPH [NADPH(4−)]: CHEBI:57783; formula C21H26N7O17P3, charge -4; SMILES NC(=O)C1=CN([C@@H]2O[C@H](COP(=O)([O-])OP(=O)([O-])OC[C@H]3O[C@@H](n4cnc5c(N)ncnc54)[C@H](OP(=O)([O-])[O-])[C@@H]3O)[C@@H](O)[C@H]2O)C=CC1
- O2 [dioxygen]: CHEBI:15379; formula O2, charge 0; SMILES O=O
- H(+) [hydron]: CHEBI:15378; formula H, charge 1; SMILES [H+]
Right side:
- notoamide D: CHEBI:145686; formula C26H31N3O4, charge 0; SMILES C=CC(C)(C)[C@@]12Nc3c(ccc4c3C=CC(C)(C)O4)[C@]1(O)C[C@H]1C(=O)N3CCC[C@H]3C(=O)N12
- NADP(+) [NADP(3−)]: CHEBI:58349; formula C21H25N7O17P3, charge -3; SMILES NC(=O)c1ccc[n+]([C@@H]2O[C@H](COP(=O)([O-])OP(=O)([O-])OC[C@H]3O[C@@H](n4cnc5c(N)ncnc54)[C@H](OP(=O)([O-])[O-])[C@@H]3O)[C@@H](O)[C@H]2O)c1
- H2O [water]: CHEBI:15377; formula H2O, charge 0; SMILES O
Reaction SMILES (left to right): [H][C@@]12CCCN1C(=O)[C@H](CC1=C(C(C)(C)C=C)NC3=C1C=CC1=C3C=CC(C)(C)O1)NC2=O.NC(=O)C1=CN([C@@H]2O[C@H](COP(=O)([O-])OP(=O)([O-])OC[C@H]3O[C@@H](N4C=NC5=C4N=CN=C5N)[C@H](OP(=O)([O-])[O-])[C@@H]3O)[C@@H](O)[C@H]2O)C=CC1.O=O.[H+]>>[H][C@@]12CCCN1C(=O)[C@]1([H])C[C@@]3(O)C4=CC=C5OC(C)(C)C=CC5=C4N[C@@]3(C(C)(C)C=C)N1C2=O.NC(=O)C1=CC=C[N+]([C@@H]2O[C@H](COP(=O)([O-])OP(=O)([O-])OC[C@H]3O[C@@H](N4C=NC5=C4N=CN=C5N)[C@H](OP(=O)([O-])[O-])[C@@H]3O)[C@@H](O)[C@H]2O)=C1.[H]O[H]
Status: approved, chemically balanced.
Cross-references: MetaCyc RXN-16109

Enzymes curated in Swiss-Prot (2 proteins, 2 organisms):
- Aspergillus sp. (strain MF297-2): notB, Notoamide E oxidase notB (E1ACP7; physiological direction left-to-right; experimental; PMID:22188465)
- Aspergillus versicolor: notB', Notoamide E oxidase notB' (L7WME6; physiological direction left-to-right; by similarity)

Literature: PMID:22188465
